MNXR172143: alcohol dehydrogenase (nicotinoprotein)

Reaction: 2-Phenyl-1-propanol (MNXM116977) + N,N-dimethyl-4-nitrosoaniline (MNXM2697) = 2-phenylpropanal (MNXM116994) + 4-(hydroxylamino)-N,N-dimethylaniline (MNXM2616)
Mass and charge balanced.
Compounds:
- 2-Phenyl-1-propanol (MNXM116977; chebi:193640), C9H12O, charge 0, SMILES CC(CO)C1=CC=CC=C1
- N,N-dimethyl-4-nitrosoaniline (MNXM2697; chebi:59990), C8H10N2O, charge 0, SMILES CN(C)C1=CC=C(N=O)C=C1
- 2-phenylpropanal (MNXM116994; chebi:149463), C9H10O, charge 0, SMILES CC(C=O)C1=CC=CC=C1
- 4-(hydroxylamino)-N,N-dimethylaniline (MNXM2616; chebi:59991), C8H12N2O, charge 0, SMILES CN(C)C1=CC=C(NO)C=C1
EC numbers: 1.1.99.36 (alcohol dehydrogenase (nicotinoprotein))

The same reaction in each source database:
- SABIO-RK 14253: N,N-Dimethyl-4-nitrosoaniline + 2-Phenylpropanol = 2-Phenylpropionaldehyde + 4-(Hydroxylamino)-N,N-dimethylaniline
